Regulated entity: TNFRSF17
Type: protein
Organism: Homo sapiens
Identifier: Q02223
Protein name: Tumor necrosis factor receptor superfamily member 17

Curated causal relations that act on it:
TNFSF13 (Tumor necrosis factor ligand superfamily member 13) up-regulates TNFRSF17 by binding.
  Evidence (PMID 10973284; Homo sapiens, T-lymphocyte): April is involved in stimulation of b and t cell function. April functions via binding to bcma and taci and competes with tall-i for receptor binding.